A KEGG ortholog group

## Reactions catalysed
Acyl-[acyl-carrier protein] + S-Adenosyl-L-methionine <=> Acyl-carrier protein + 5'-Methylthioadenosine + N-Acyl-L-homoserine lactone (R08940)

## Pathways
Cysteine and methionine metabolism (map00270)
Metabolic pathways (map01100)
Quorum sensing (map02024)

## Functional classification
Enzymes > 2. Transferases > 2.3  Acyltransferases > 2.3.1  Transferring groups other than aminoacyl groups > 2.3.1.184  acyl-homoserine-lactone synthase

This ortholog is acyl homoserine lactone synthase.
KEGG ortholog K22954
Symbol: luxI
EC: 2.3.1.184

## Cross-references
COG: COG3916
GO: 0061579

## References
Schaefer AL et al. Generation of cell-to-cell signals in quorum sensing: acyl homoserine lactone synthase activity of a purified Vibrio fischeri LuxI protein. Proc Natl Acad Sci U S A 93:9505-9 (1996) PMID:8790360
